Pathway figure: An Insight into the Novel Immunotherapy and Targeted Therapeutic Strategies for Hepatocellular Carcinoma and Cholangiocarcinoma
Paper: An Insight into the Novel Immunotherapy and Targeted Therapeutic Strategies for Hepatocellular Carcinoma and Cholangiocarcinoma. Eleni-Myrto Trifylli, et al. Life (Basel). 2022 May;12(5):665. PMC9146702, F1
Automatic matches of the figure's words to Homo sapiens gene names (unchecked): MTOR, FLT3, TYK2

Caption: A schematic presentation of the molecular targets of multikinase and tyrosine kinase inhibitors. Some of the pathways that the VEGF signaling cascade includes are: the Ras/MAPK and PI3K/AKT pathway. The former is implicated in gene expression, as well as cell proliferation, while the latter in cell survival. Similarly, the PDGF and FLT3 signaling cascade are also related to PI3K/AKT and Ras/MAPK pathways, with the latter being closely associated with cell proliferation, differentiation, and survival. The mutation of all the above lead to over-proliferation and enhanced survival. In this scheme we demonstrate some of the main inhibitors for FLT3, VEGFR and PDGR mutant receptors. The figure was created with BioRender.com (accessed on 27 April 2020) (QN23UJU88O agreement number).
